# PUM3
Organism: Homo sapiens
Identifier: Q15397
Protein name: Pumilio homolog 3

Regulation collected from pathway and interaction resources:
1. NCBP1+NCBP2 complex inhibits PUM3 [SIGNOR; PMID 31320643]
2. AR (Androgen receptor) regulates transcription of PUM3 [HTRIdb; PMID 20610535]
3. FOXP3 (Forkhead box protein P3) regulates transcription of PUM3 [HTRIdb; PMID 20554955]
4. NCBP1+NCBP2 complex represses the mRNA of PUM3 [SIGNOR; PMID 31320643]
5. Binding partners, no direction known: HPS6 [HPRD, SPIKE; PMID 16169070]

Intercellular roles and location: intracellular